# Histamine + Acetyl-CoA <=> 4-(beta-Acetylaminoethyl)imidazole + CoA
KEGG reaction R02152

## Equation
Histamine + Acetyl-CoA <=> 4-(beta-Acetylaminoethyl)imidazole + CoA

## Compounds
* CoA (C00010, C21H36N7O16P3S)
* Acetyl-CoA (C00024, C23H38N7O17P3S)
* Histamine (C00388, C5H9N3)
* 4-(beta-Acetylaminoethyl)imidazole (C05135, C7H11N3O)

## Substrate-product pairs
* CoA / Acetyl-CoA (RC00004)
* Histamine / 4-(beta-Acetylaminoethyl)imidazole (RC00096)

## Pathways
* Histidine metabolism (map00340)

## Enzymes
* (EC 2.3.1.-)
